Automatic matches of the figure's words to Homo sapiens gene names (unchecked): MAPK1, MAPK8, E2F8, MAPK11, MAPK3, MAPK10, MAPK9, E2F4, E2F6, CTSC, E2F3, MAPK14, E2F2, E2F7, MAPK12, E2F1, E2F5, CCND1, MAPK13

Caption: MAPK pathways and Proteasome inhibitors: Proteasome inhibitors modulate the members of MAPK pathway and control cell cycle of cancer cells. PIs inhibit the activation of ERK 1/2 protein, which is found to increase the expression of cyclin D1. PIs activate p38 MAPK which antagonizes the effect of ERK 1/2 and decrease cyclin D1. PIs also activate JNK which is known to inhibit the E2F activity.
Paper: Therapeutic targeting of cancer cell cycle using proteasome inhibitors. Namrata Rastogi, et al. Cell Div. 2012;7:26-26. PMC3584802, F2
Pathway figure: MAPK pathways and Proteasome inhibitors
